Causal activity model. Organism: Schizosaccharomyces pombe.

1. phosphatidate cytidylyltransferase activity, enabled by tam41 [direct assay: PMID 31178220]
   CTP(4-) (located in mitochondrial matrix) + 1,2-diacyl-sn-glycerol 3-phosphate(2-) (located in mitochondrial inner membrane) => CDP-diacylglycerol(2-) (located in mitochondrial inner membrane) [PMID 31178220]
   occurs in: mitochondrial matrix [GO_REF:0000024]
   part of: CDP-diacylglycerol biosynthetic process [PMID 31178220]
2. CDP-diacylglycerol-glycerol-3-phosphate 3-phosphatidyltransferase activity, enabled by pgs1 [direct assay: PMID 9468529]
   CDP-diacylglycerol(2-) (located in mitochondrial inner membrane) + sn-glycerol 3-phosphate(2-) (located in mitochondrial matrix) => 1-(3-sn-phosphatidyl)-sn-glycerol 3-phosphate(3-) (located in mitochondrial inner membrane) [PMID 9468529]
   occurs in: mitochondrial matrix [PMID 9468529]
   part of: cardiolipin biosynthetic process [PMID 9468529]
3. phosphatidylglycerophosphatase activity, enabled by gep4 [biological aspect of ancestor: GO_REF:0000033]
   1-(3-sn-phosphatidyl)-sn-glycerol 3-phosphate(3-) (located in mitochondrial inner membrane) => 1,2-diacyl-sn-glycero-3-phospho-(1'-sn-glycerol)(1-) (located in mitochondrial inner membrane) [GO_REF:0000033]
   occurs in: mitochondrial matrix [GO_REF:0000024]
   part of: cardiolipin biosynthetic process [GO_REF:0000033]
4. lipid transfer activity, enabled by protein [no data found: GO_REF:0000015]
   input: 1,2-diacyl-sn-glycero-3-phospho-(1'-sn-glycerol)(1-) (located in mitochondrial inner membrane) [GO_REF:0000033]
   occurs in: mitochondrial inner membrane
   provides input for step 5 (protein intramembrane lipid carrier activity) [no data found: GO_REF:0000015]
5. intramembrane lipid carrier activity, enabled by protein [no data found: GO_REF:0000015]
   occurs in: mitochondrial intermembrane space
   output: 1,2-diacyl-sn-glycero-3-phospho-(1'-sn-glycerol)(1-) (located in mitochondrial outer membrane) [GO_REF:0000015]
   part of: lipid translocation
6. phosphatidylglycerol phospholipase C activity, enabled by pgc1 [biological aspect of ancestor: GO_REF:0000033]
   1,2-diacyl-sn-glycero-3-phospho-(1'-sn-glycerol)(1-) (located in mitochondrial outer membrane) => 1,2-diacyl-sn-glycerol (located in cytosol) + sn-glycerol 3-phosphate(2-) (located in cytosol) [GO_REF:0000033]
   occurs in: cytoplasmic side of mitochondrial outer membrane [GO_REF:0000111]
   part of: glycerophospholipid catabolic process [GO_REF:0000033]
7. cardiolipin synthase (CMP-forming) activity, enabled by crd1 [biological aspect of ancestor: GO_REF:0000033]
   1,2-diacyl-sn-glycero-3-phospho-(1'-sn-glycerol)(1-) (located in mitochondrial inner membrane) + CDP-diacylglycerol(2-) (located in mitochondrial inner membrane) => cardiolipin(2-) (located in mitochondrial inner membrane) [GO_REF:0000033]
   occurs in: mitochondrial inner membrane [GO_REF:0000111]
   part of: cardiolipin biosynthetic process [PMID 29958934]

Gene products: crd1, gep4, pgc1, pgs1, tam41

Model: cardiolipin metabolic process (GO:0032048) (Spom)